MNXR207151: reaction in the MetaNetX namespace

Reaction: (9Z)-octadecenoyl-CoA (MNXM1364155) + cholesterol (MNXM726122) = cholesteryl elaidate (MNXM1369623) + CoA (MNXM727276)
Mass and charge balanced.
Compounds:
- (9Z)-octadecenoyl-CoA (MNXM1364155; chebi:57387), C39H64N7O17P3S, charge -4, SMILES CCCCCCCC/C=C\CCCCCCCC(=O)SCCNC(=O)CCNC(=O)[C@H](O)C(C)(C)COP(=O)([O-])OP(=O)([O-])OC[C@H]1O[C@@H](N2C=NC3=C2N=CN=C3N)[C@H](O)[C@@H]1OP(=O)([O-])[O-]
- cholesterol (MNXM726122; chebi:16113), C27H46O, charge 0, SMILES CC(C)CCC[C@@H](C)[C@H]1CC[C@H]2[C@@H]3CC=C4C[C@@H](O)CC[C@]4(C)[C@H]3CC[C@]12C
- cholesteryl elaidate (MNXM1369623; chebi:46902), C45H78O2, charge 0, SMILES CCCCCCCC/C=C/CCCCCCCC(=O)O[C@H]1CC[C@@]2(C)C(=CC[C@H]3[C@@H]4CC[C@H]([C@H](C)CCCC(C)C)[C@@]4(C)CC[C@@H]32)C1
- CoA (MNXM727276; chebi:57287), C21H32N7O16P3S, charge -4, SMILES CC(C)(COP(=O)([O-])OP(=O)([O-])OC[C@H]1O[C@@H](N2C=NC3=C2N=CN=C3N)[C@H](O)[C@@H]1OP(=O)([O-])[O-])[C@@H](O)C(=O)NCCC(=O)NCCS

The same reaction in each source database:
- VMH r1167: cholesterol + Octadecenoyl-CoA (n-C18:1CoA) => Coenzyme A + Cholesterol-ester-ol
